Pax1dt mouse PMID:27986952
Organism: Mus musculus
Type: Gene Ontology causal activity model
Gene products: Pax1dt

Activities:
1. activity of Pax1dt [mutant phenotype: PMID 27986952]
   occurs in: embryo [PMID 27986952]
   is causally upstream of or within gene expression [mutant phenotype: PMID 27986952]